TIRAP, an Adaptor Protein for TLR2/4, Transduces a Signal from RAGE Phosphorylated upon Ligand Binding
TIRAP, an Adaptor Protein for TLR2/4, Transduces a Signal from RAGE Phosphorylated upon Ligand Binding. Masakiyo Sakaguchi, et al. PLoS One. 2011;6(8):e23132. PMC3148248, F5

Both receptors partially share ligands and adaptor proteins. TLR4 transduces a signal to NFκB via TIRAP, MyD88 and IRAK4 and to IRF3 via TRAM and TRIF. RAGE phosphorylated by PKCζ upon ligand binding also uses TIRAP, MyD88 and IRAK4 for signal transduction to NFκB. Presence of yet unknown signaling pathway from RAGE is still possible. Simultaneous activation of both receptors resulted in enhanced activation of NFκB. The signaling machinery is also linked to Akt and caspase-8, and possibly Rac1.

Candidate Homo sapiens genes, from OCR of the figure and alias matching: HMGB1, LBP, TLR4, CD14, TIRAP, MYD88, IRAK4, RAC1, IRF3
Candidate Mus musculus genes, from OCR of the figure and alias matching: Hmgb1, Lbp, Cd14, Tirap, Myd88, Irak4, Rac1, Irf3
